Possible Homo sapiens genes, matched automatically to the figure's text: KEAP1, JAK2, AHR, STAT3, NCOA4, OGFR, FTL, SLC7A11, GPX4, STEAP3

Caption: The regulation of ferroptosis through the interaction of iron metabolism and the STAT3/NRF2 pathway. In conditions like osteosarcoma and periodontitis, STAT3 activates NRF2, promoting antioxidant defense and osteogenic differentiation by upregulating key genes such as GPX4 and SLC7A11, which protect against ferroptosis. IL-6/STAT3 signaling increases hepcidin expression, inhibiting ferroportin and leading to iron accumulation and ferroptosis through the Fenton reaction. Additionally, STAT3 drives ferritin degradation via NCOA4, releasing iron and exacerbating ferroptosis in cardiac injury. In chemotherapy-resistant osteosarcoma, the STAT3/NRF2/GPX4 axis enhances resistance to ferroptosis, while targeting this pathway could sensitize cancer cells to ferroptosis inducers. The STAT3/HO-1 pathway in liver injury also contributes to ferroptosis by promoting iron dysregulation and oxidative stress. This integration highlights STAT3’s pivotal role in modulating ferroptosis through iron metabolism and antioxidant pathways across different diseases
Paper: JAK/STAT signaling as a key regulator of ferroptosis: mechanisms and therapeutic potentials in cancer and diseases. Yimeng Dai, et al. Cancer Cell Int. 2025;25(NA). PMC11889932, F4
Pathway figure: Regulation of ferroptosis through the interaction of iron metabolism and the STAT3/NRF2 pathway
